MNXR186789: caffeoyl-CoA reductase

Reaction: 2 NADH (MNXM10) + (E)-caffeoyl-CoA (MNXM1369521) + 2 Oxidized-ferredoxins (MNXM588581) = hydrocaffeoyl-CoA (MNXM146400) + 2 Reduced-ferredoxins (MNXM681091) + 2 NAD(+) (MNXM8)
Mass and charge balanced.
EC numbers: 1.3.1.108 (caffeoyl-CoA reductase)

The same reaction in each source database:
- ModelSEED rxn46292: 2 NAD + 2 Reduced-ferredoxins + 3-(3,4-dihydroxyphenyl)propanoyl-CoA = 2 NADH + Caffeoyl-CoA + 2 Oxidized-ferredoxins
